Curated chemical-gene interactions, Comparative Toxicogenomics Database
Organism: Ovis aries

The compound results in decreased activity of protein:
- PTGS1 (PMID 30291943)

Compound: Plant Extracts (MeSH D010936)
